MNXR184507: firefly luciferase

Reaction: diphosphate (MNXM11) + CO2 (MNXM13) + hn (MNXM162292) + AMP (MNXM728294) = firefly D-luciferin (MNXM3700) + ATP (MNXM3) + O2 (MNXM735438)
Not balanced or not checked.
Compounds:
- diphosphate (MNXM11; chebi:33019), HO7P2, charge -3, SMILES [H]OP(=O)([O-])OP(=O)([O-])[O-]
- CO2 (MNXM13; chebi:16526), CO2, charge 0, SMILES O=C=O
- hn (MNXM162292; keggC:C00205)
- AMP (MNXM728294; chebi:456215), C10H12N5O7P, charge -2, SMILES NC1=NC=NC2=C1N=CN2[C@@H]1O[C@H](COP(=O)([O-])[O-])[C@@H](O)[C@H]1O
- firefly D-luciferin (MNXM3700; chebi:58038), C11H7N2O3S2, charge -1, SMILES O=C([O-])[C@H]1CSC(C2=NC3=CC=C(O)C=C3S2)=N1
- ATP (MNXM3; chebi:30616), C10H12N5O13P3, charge -4, SMILES NC1=NC=NC2=C1N=CN2[C@@H]1O[C@H](COP(=O)([O-])OP(=O)([O-])OP(=O)([O-])[O-])[C@@H](O)[C@H]1O
- O2 (MNXM735438; chebi:15379), O2, charge 0, SMILES O=O
EC numbers: 1.13.12.7 (firefly luciferase)

The same reaction in each source database:
- ModelSEED rxn42254: ATP + O2 + Photinus luciferin = CO2 + PPi + AMP + hn
